MNXR198456: reaction in the MetaNetX namespace

Reaction: 2-deoxy-D-ribose + phosphate = 2-deoxy-D-ribose 5-phosphate + H2O
Mass and charge balanced.

The same reaction in each source database:
- ModelSEED rxn46507: H2O + DEOXY-RIBOSE-5P = Phosphate + Thyminose
